MNXR206936: reaction in the MetaNetX namespace

Reaction: D-glucuronate + sitagliptin + CO2 = Sitagliptin M4 (N-Carbomyl Glucuronide Conjugate) + H2O
Mass and charge balanced.

The same reaction in each source database:
- VMH STG_M4_GLCAASE: h + Water + Sitagliptin M4 (N-Carbomyl Glucuronide Conjugate) => Carbon dioxide + D-glucuronate + Sitagliptin
- VMH STG_M4_GLCAASEe: Water + h + Sitagliptin M4 (N-Carbomyl Glucuronide Conjugate) => D-glucuronate + Carbon dioxide + Sitagliptin
- VMH STG_M4_GLCAASEepp: Water + h + Sitagliptin M4 (N-Carbomyl Glucuronide Conjugate) => D-glucuronate + Carbon dioxide + Sitagliptin
